chemokine cx3c
Organism: Homo sapiens
Source: ICELLNET, functional category of intercellular communication
Parent category: receptor

Members (2):
CX3CR1, CXADR